# probable transcriptional regulator (PA0120)

Organism: Pseudomonas aeruginosa PAO1
Location: Cytoplasmic
General function: regulation of transcription, DNA-templated
Specific function: sequence-specific DNA binding transcription factor activity

## Gene Ontology
Function: sequence-specific DNA binding transcription factor activity
Process: regulation of transcription, DNA-templated